# ClcR regulon

Organism: Bordetella petrii DSM 12804
Source: CollecTF

Activated targets (1):
- Bpet1534: site ATACGGGATCGGTAT at NC_010170.1:1581759-1581773, Beta-gal reporter assay, Consensus search, EMSA, PMID 8419291; site AAGCCATACCGATCCCGTATTGCAAAGGCTAAAAAAAGGTATTGGACC at NC_010170.1:1581754-1581801, Beta-gal reporter assay, DNAse footprinting, PMID 9171413

Repressed targets (1):
- Bpet1533: site ATACGGGATCGGTAT at NC_010170.1:1581759-1581773, Beta-gal reporter assay, Consensus search, EMSA, PMID 8419291

Regulator gene: A0A024HKB0
